MNXR136459: rbs_193

Reaction: HPr + BglP-EIIA-phosphate = HPr-His15-phosphate + BglP-EIIA
Not balanced or not checked.
Compounds:
- HPr (MNXM3033; seedM:cpd16155)
- BglP-EIIA-phosphate (MNXM6192; seedM:cpd16154)
- HPr-His15-phosphate (MNXM4011; seedM:cpd16153)
- BglP-EIIA (MNXM6191; seedM:cpd16152)

The same reaction in each source database:
- ModelSEED rxn11072 (rbs_193): BglP-EIIA + HPr-His15-phosphate = BglP-EIIA-phosphate + HPr
